Type: protein
Organism: Homo sapiens

Targets:
- [this protein] up-regulates DNA_repair (phenotype) (indirect). PMID 26895424
- [this protein] up-regulates the activity of MYOD1 by binding. PMID 29962935
- [this protein] up-regulates the quantity of H3-3A by relocalization. PMID 26895424
- [this protein] up-regulates the quantity of XRCC4 by relocalization. PMID 26895424

Regulator: CHD2
Identifier: O14647
Protein name: ATP-dependent chromatin remodeler CHD2